Drug group: Glucose
KEGG drug group DG00188

Members
  D00009  Glucose (JP18); Purified glucose (JP18)  <JP>
  D02325  Dextrose (USP); Glucose hydrate (JP18)  <US>

Comment
  ATC code: B05CX01 V04CA02 V06DC01
